MNXR191862: glutathione dehydrogenase (ascorbate)

Reaction: L-dehydroascorbate (MNXM1108063) + 2 glutathione (MNXM490899) = glutathione disulfide (MNXM1371191) + L-ascorbate (MNXM727871)
Mass and charge balanced.
Compounds:
- L-dehydroascorbate (MNXM1108063; chebi:58539), C6H5O6, charge -1, SMILES O=C1O[C-]([C@@H](O)CO)C(=O)C1=O
- glutathione (MNXM490899; chebi:57925), C10H16N3O6S, charge -1, SMILES [NH3+][C@@H](CCC(=O)N[C@@H](CS)C(=O)NCC(=O)[O-])C(=O)[O-]
- glutathione disulfide (MNXM1371191; chebi:58297), C20H30N6O12S2, charge -2, SMILES [NH3+][C@@H](CCC(=O)N[C@@H](CSSC[C@H](NC(=O)CC[C@H]([NH3+])C(=O)[O-])C(=O)NCC(=O)[O-])C(=O)NCC(=O)[O-])C(=O)[O-]
- L-ascorbate (MNXM727871; chebi:38290), C6H7O6, charge -1, SMILES O=C1O[C@H]([C@@H](O)CO)C([O-])=C1O
EC numbers: 1.8.5.1 (glutathione dehydrogenase (ascorbate))

The same reaction in each source database:
- MetaCyc 1.8.5.1-RXN: dehydroascorbate + 2 glutathione => L-ascorbate + glutathione disulfide
- Rhea 24424: L-dehydroascorbate + 2 glutathione = glutathione disulfide + L-ascorbate
